Curated chemical-gene interactions, Comparative Toxicogenomics Database
Organism: Mus musculus

Interactions in context:
- the compound inhibits the reaction [Tetradecanoylphorbol Acetate results in increased activity of MPO protein] (PMID 8113982)

Compound: scalaradial (MeSH C071197)
